1-Pyrroline-4-hydroxy-2-carboxylate <=> Pyrrole-2-carboxylate + H2O
KEGG reaction R04447

Equation:
1-Pyrroline-4-hydroxy-2-carboxylate <=> Pyrrole-2-carboxylate + H2O

Compounds:
- H2O (C00001, H2O)
- 1-Pyrroline-4-hydroxy-2-carboxylate (C04282, C5H7NO3)
- Pyrrole-2-carboxylate (C05942, C5H5NO2)

Substrate-product pairs:
- 1-Pyrroline-4-hydroxy-2-carboxylate / Pyrrole-2-carboxylate (RC01157)

Pathways:
- D-Amino acid metabolism (map00470)

Comment:
- non-enzymatic
